A biochemical reaction

Equation
ATP + Deoxyadenosine <=> ADP + dAMP

Compounds
* ATP (C00002, C10H16N5O13P3)
* ADP (C00008, C10H15N5O10P2)
* dAMP (C00360, C10H14N5O6P)
* Deoxyadenosine (C00559, C10H13N5O3)

Substrate-product pairs
* ATP / ADP (RC00002)
* dAMP / Deoxyadenosine (RC00017)

Pathways
* Purine metabolism (map00230)
* Metabolic pathways (map01100)
* Nucleotide metabolism (map01232)

This reaction is ATP:deoxyadenosine 5'-phosphotransferase.
KEGG reaction R02089

Enzymes
* deoxynucleoside kinase (EC 2.7.1.145)
* 2'-deoxyadenosine kinase (EC 2.7.1.76)

Orthologs
* deoxycitidine/deoxyadenosine/deoxyguanosine kinase (DCK, K00893): human DCK
* deoxynucleoside kinase (dnk, K05961)
* deoxyadenosine kinase (dak, K10353)
* deoxyadenosine/deoxycytidine kinase (dck, K15519)

Cross-references
* RHEA: 23455
